L3MBTL4
Organism: Homo sapiens
Identifier: Q8NA19
Protein name: Lethal(3)malignant brain tumor-like protein 4

Regulation collected from pathway and interaction resources:
1. AR (Androgen receptor) regulates transcription of L3MBTL4 [HTRIdb; PMID 20610535]

Intercellular roles and location: intracellular